Organism: Homo sapiens
Source: UbiBrowser, known E3 ligase substrates

Substrates (4):
- DLL1 (delta like canonical Notch ligand 1): PMID 22199232
- DLL4 (delta like canonical Notch ligand 4): PMID 22199232
- EDAR (ectodysplasin A receptor): PMID 20176925
- DLL3 (delta like canonical Notch ligand 3): PMID 22199232

E3 family: RING
E3 ubiquitin ligase: NEURL1B (neuralized E3 ubiquitin protein ligase 1B)
